Fatty acid metabolism       (heptadecanoic acid; c17:0) in Acinetobacter baumannii AYE
Subsystem of iCN718, a genome-scale metabolic model of Acinetobacter baumannii AYE. It holds 1 reaction and 24 genes.

1. HEPDECACID
   ATP C10H12N5O13P3 + 8 Coenzyme A + 7 Flavin adenine dinucleotide oxidized + Heptadecanoic acid + 7 Nicotinamide adenine dinucleotide → 7 Acetyl-CoA + AMP C10H12N5O7P + 7 Flavin adenine dinucleotide reduced + 7 Nicotinamide adenine dinucleotide - reduced + Propanoyl-CoA + Diphosphate  (cytosol)
   Genes: (ABAYE_RS13165 or ABAYE_RS18250) and ABAYE_RS06170 and (ABAYE_RS02695 or ABAYE_RS06455 or ABAYE_RS13170) and (ABAYE_RS07455 or ABAYE_RS12385 or ABAYE_RS17245) and (ABAYE_RS02955 or ABAYE_RS05085 or ABAYE_RS10550 or ABAYE_RS11580 or ABAYE_RS11650 or ABAYE_RS11685 or ABAYE_RS11945 or ABAYE_RS11950 or ABAYE_RS13155 or ABAYE_RS14225 or ABAYE_RS15890 or ABAYE_RS17245 or ABAYE_RS18685 or ABAYE_RS18690) and ABAYE_RS15425 and ABAYE_RS17250